il7r (ZFIN:ZDB-GENE-080110-7)
Organism: Danio rerio
Type: Gene Ontology causal activity model

Annotated activities:
- il7r acts causally upstream of or within T cell differentiation in thymus [mutant phenotype: PMID 21562163]
- il7r acts causally upstream of or within myelination in peripheral nervous system [mutant phenotype: PMID 28415697]
- il7r acts causally upstream of or within thymus development [mutant phenotype: PMID 28415697]
- il7r acts causally upstream of or within visual behavior [mutant phenotype: PMID 29449560]
- il7r acts causally upstream of or within neural retina development [mutant phenotype: PMID 29449560]
- il7r acts causally upstream of or within central nervous system myelination [mutant phenotype: PMID 28415697]
- il7r acts causally upstream of or within positive regulation of receptor signaling pathway via JAK-STAT [mutant phenotype: PMID 28415697]